# Mevaldate
KEGG compound C00772
Also called: Mevaldic acid

Properties
* Formula: C6H10O4
* Exact mass: 146.0579
* Mol weight: 146.1412

Reactions
* (R)-Mevalonate + NAD+ <=> Mevaldate + NADH + H+ (R02246, EC 1.1.1.1)
* (R)-Mevalonate + NADP+ <=> Mevaldate + NADPH + H+ (R02247, EC 1.1.1.2)

Cross-references
* CAS: 541-07-1
* PubChem: 4034
* ChEBI: 17646
* NIKKAJI: J6.390H
